Compound: D-Digitoxose
KEGG compound C21045
Also called: 2,6-Dideoxy-D-ribo-hexopyranose

Properties
Formula: C6H12O4
Exact mass: 148.0736
Mol weight: 148.16

Cross-references
PubChem: 254816270
PDB-CCD: Z3U[PDBj]
